Betaine biosynthesis via choline pathway in Burkholderia orbicola (strain MC0-3)

Class: Amine and polyamine biosynthesis

Regulator: HTH-type transcriptional regulator BetI, gene betI (Bcenmc03_5184), UniProt B1K709
  Function: Repressor involved in the biosynthesis of the osmoprotectant glycine betaine. It represses transcription of the choline transporter BetT and the genes of BetAB involved in the synthesis of glycine betaine (By similarity).

Sub-pathway: betaine aldehyde from choline (cytochrome c reductase route)
Step 1 of 1: Oxygen-dependent choline dehydrogenase, gene betA (Bcenmc03_5182), UniProt B1K707, EC 1.1.99.1, 1.2.1.8
  choline + A = betaine aldehyde + AH2 [RHEA:17433]
  betaine aldehyde + NAD(+) + H2O = glycine betaine + NADH + 2 H(+) [RHEA:15305]
  Cofactors: FAD
  Function: Involved in the biosynthesis of the osmoprotectant glycine betaine. Catalyzes the oxidation of choline to betaine aldehyde and betaine aldehyde to glycine betaine at the same rate.
  Evidence for the pathway: by sequence model

Sub-pathway: betaine from betaine aldehyde
Step 1 of 1: Betaine aldehyde dehydrogenase, gene betB (Bcenmc03_5183), UniProt B1K708, EC 1.2.1.8
  betaine aldehyde + NAD(+) + H2O => glycine betaine + NADH + 2 H(+) [RHEA:15305]
  Cofactors: K(+)
  Function: Involved in the biosynthesis of the osmoprotectant glycine betaine. Catalyzes the irreversible oxidation of betaine aldehyde to the corresponding acid.
  Evidence for the pathway: by sequence model
